Organism: Homo sapiens
Source: PhosphoSitePlus regulatory sites

Modified sites with a known effect (8):
- S2 phosphorylation: ______MsKSKCSVG | function: activity, induced | note: stimulates DAT-mediated efflux of dopamine | PMID 16908408
- S4 phosphorylation: ____MSKsKCSVGLM | function: activity, induced | note: stimulates DAT-mediated efflux of dopamine | PMID 16908408
- S7 phosphorylation: _MSKSKCsVGLMSSV | function: activity, induced; molecular association, regulation; protein conformation | other binding: Other (induced) | note: increases DAT affinity for cocaine analog binding; stimulates DAT-mediated efflux of dopamine | PMID 15024426; 16908408; 23161550
- S12 phosphorylation: KCSVGLMsSVVAPAK | function: activity, induced | note: stimulates DAT-mediated efflux of dopamine | PMID 15024426; 16908408
- S13 phosphorylation: CSVGLMSsVVAPAKE | function: activity, induced | note: stimulates DAT-mediated efflux of dopamine | PMID 16908408
- T48 phosphorylation: QLTSSTLtNPRQSPV | function: palmitoylation | note: Increased palmitoylation in dephosphomimetic mutant. | PMID 30587577
- T62 phosphorylation: VEAQDREtWGKKIDF | domain SNF | function: protein conformation | PMID 19098122
- T613 phosphorylation: RGEVRQFtLRHWLKV | process: signaling pathway regulation | PMID 22514303

Protein: SLC6A3 (solute carrier family 6 member 3)
Protein type: Membrane protein, integral; Membrane protein, multi-pass; Transporter; Transporter, SLC family
UniProt: Q01959
